Relations of Homo sapiens MIR6795 in Comparative Toxicogenomics Database, through Pathway Commons

MIR6795 is affected by 17beta-estradiol [PMID 36828454]; bisphenol A [PMID 36828454]; zearalenone [PMID 36828454].